Organism: Mus musculus
Source: PhosphoSitePlus regulatory sites

Modified sites with a known effect (2):
- Y3 phosphorylation: _____MKyHSHIENL | function: molecular association, regulation | protein binding: SHIP (induced) | PMID 26416276
- Y15 phosphorylation: ENLDEDGyTQLDFST | function: molecular association, regulation | process: endocytosis, induced; transcription, induced; signaling pathway regulation | protein binding: Syk (induced); SHIP (induced); Cbl-b (disrupted) | PMID 25246527; 26416276; 27428899

Protein: Clec7a (C-type lectin domain family 7, member a)
Protein type: Membrane protein, integral
UniProt: Q6QLQ4
